Straboviridae neck protein Gp13
KEGG ortholog K26766
Symbol: gp13

[Pathways]
* Virion - Bacteriophages T4 and T7 (map03259)

[Functional classification]
* KEGG Orthology (KO) > Brite Hierarchies > Viral protein families > Viral proteins
* Viral proteins > dsDNA viruses (phages) > Escherichia phage

[References]
* Selivanov NA et al. Nucleotide sequences of bacteriophage T4 genes 13, 14 and 15. Nucleic Acids Res 17:3583 (1989) PMID:2657662
* Akhter T et al. The neck of bacteriophage T4 is a ring-like structure formed by a hetero-oligomer of gp13 and gp14. Biochim Biophys Acta 1774:1036-43 (2007) doi:10.1016/j.bbapap.2007.05.011
